# Lavandulyl diphosphate
KEGG compound C18052

## Properties
* Formula: C10H20O7P2
* Exact mass: 314.0684
* Mol weight: 314.21

## Reactions
* 2 Dimethylallyl diphosphate <=> Diphosphate + Lavandulyl diphosphate (R08950, EC 2.5.1.69)

## Classification
* Lipids > PR  Prenol lipids > PR01 Isoprenoids > PR0102 C10 isoprenoids (monoterpenes) > PR010201 Acyclic monoterpenoids

## Cross-references
* PubChem: 96024272
* ChEBI: 50280
* LIPIDMAPS: LMPR0102010017
